Curated chemical-gene interactions, Comparative Toxicogenomics Database
Organism: Homo sapiens

The compound results in decreased expression of protein:
- BCL2, CCNB1, CCND1, CDKN1A (PMID 22743618)

The compound results in increased expression of protein:
- BAX (PMID 22743618)

The compound results in increased activity of protein:
- CASP3 (PMID 22743618)

Compound: N-benzoyl-12-nitrodehydroabietylamine-7-one (MeSH C576077)
